Eno1 (MGI:MGI:95393)
Organism: Mus musculus
Type: Gene Ontology causal activity model

Annotated activities:
- Eno1 has RNA binding; input Six3os1 [PMID 21936910]
- Eno1 acts causally upstream of or within positive regulation of binding [PMID 17690254]
- Eno1 acts causally upstream of or within in utero embryonic development [PMID 9626503]
- Eno1 acts causally upstream of or within cellular response to acid chemical [PMID 17690254]
- Eno1 acts causally upstream of or within cellular response to interleukin-7 [PMID 29581031]
- Eno1 has phosphopyruvate hydratase activity; part of glycolytic process [PMID 23446454]
- Eno1 has phosphopyruvate hydratase activity [PMID 7323947]
- Eno1 has protein binding; input Eno4; occurs in sperm [PMID 23446454]
Other statements:
- Eno1 (located in cell surface) [PMID 17690254]